GelP, Transpeptidase, clostripain-like (MITE MITE0000231; uniprot UPI0014766E56)

Enzyme identifier was found by manual search for precursor peptide in genome of Brevibacillus gelatini strain DSM 100115

Reaction 1: cyclization. Introduction of second macrocylce on lassopeptide via hydrolysis of C-terminal amino acid.
  CC(C)[C@H](NC(=O)CNC(=O)[C@H](CCCNC(=N)N)NC(=O)CNC(=O)[C@H](Cc1c[nH]cn1)NC(=O)[C@H](CCCCN)NC(=O)CNC(=O)[C@@H]1CC(=O)N[C@@H](C)C(=O)N[C@@H](CCCCN)C(=O)N[C@@H](CCCCN)C(=O)N[C@@H](CO)C(=O)N[C@@H](CCCCN)C(=O)N2CCC[C@H]2C(=O)NCC(=O)N1)C(=O)N[C@@H](CCCCN)C(=O)N[C@@H](CCCCN)C(=O)NCC(=O)O => CC(C)[C@@H]1NC(=O)CNC(=O)[C@H](CCCNC(=N)N)NC(=O)CNC(=O)[C@H](Cc2c[nH]cn2)NC(=O)[C@H](CCCCN)NC(=O)CNC(=O)[C@@H]2CC(=O)N[C@@H](C)C(=O)N[C@@H](CCCCNC(=O)[C@H](CCCCN)NC(=O)[C@H](CCCCN)NC1=O)C(=O)N[C@@H](CCCCN)C(=O)N[C@@H](CO)C(=O)N[C@@H](CCCCN)C(=O)N1CCC[C@H]1C(=O)NCC(=O)N2 (Conversion of gelatinamin B to gelatinamin A, with removal of C-terminal glycin.)
  reaction SMARTS: [#6:1]-[#6:2](/[#6@@:4](-[#6:104](-[#7:106]\[#6@:107](-[#6:113](-[#7:115]/[#6@:116](-[#6:122](-[#7:124]-[#6:125]-[#6:126](-[#8:128])=[#8:127])=[#8:123])-[#6:117]-[#6:118]-[#6:119]-[#6:120]-[#7:121])=[#8:114])-[#6:108]-[#6:109]-[#6:110]-[#6:111]-[#7:112])=[#8:105])-[#7:5]-[#6:6](-[#6:8]-[#7:9]-[#6:10](/[#6@@:12](-[#7:20]-[#6:21](-[#6:23]-[#7:24]-[#6:25](\[#6@@:27](-[#7:34]-[#6:35](\[#6@@:37](-[#7:43]-[#6:44](-[#6:46]-[#7:47]-[#6:48](\[#6@:50]1-[#7:55]-[#6:56](-[#6:58]-[#7:59]-[#6:60](/[#6@:62]2-[#7:66](-[#6:67](\[#6@@:69](-[#7:75]-[#6:76](/[#6@@:78](-[#7:81]-[#6:82](\[#6@@:84](-[#7:90]-[#6:91](/[#6@@:93](-[#7:99]-[#6:100](-[#6@@:102](\[#7:54]-[#6:52](=[#8:53])-[#6:51]-1)-[#6:103])=[#8:101])-[#6:94]-[#6:95]-[#6:96]-[#6:97]-[#7:98])=[#8:92])-[#6:85]-[#6:86]-[#6:87]-[#6:88]-[#7:89])=[#8:83])-[#6:79]-[#8:80])=[#8:77])-[#6:70]-[#6:71]-[#6:72]-[#6:73]-[#7:74])=[#8:68])-[#6:65]-[#6:64]-[#6:63]-2)=[#8:61])=[#8:57])=[#8:49])=[#8:45])-[#6:38]-[#6:39]-[#6:40]-[#6:41]-[#7:42])=[#8:36])-[#6:28]-[#6:29]1:[#7:33]:[#6:32]:[#7:31]:[#6:30]:1)=[#8:26])=[#8:22])-[#6:13]-[#6:14]-[#6:15]-[#7:16]-[#6:17](-[#7:19])=[#7:18])=[#8:11])=[#8:7])-[#6:3]>>[#7:98]1-[#6:97]-[#6:96]-[#6:95]-[#6:94]-[#6@:93]2/[#6:91](-[#7:90]-[#6@:84](\[#6:82](-[#7:81]-[#6@:78](/[#6:76](-[#7:75]-[#6@:69](\[#6:67](-[#7:66]3-[#6:65]-[#6:64]-[#6:63]-[#6@:62]-3/[#6:60](-[#7:59]-[#6:58]-[#6:56](-[#7:55]-[#6@:50](\[#6:48](-[#7:47]-[#6:46]-[#6:44](-[#7:43]-[#6@:37](\[#6:35](-[#7:34]-[#6@:27](\[#6:25](-[#7:24]-[#6:23]-[#6:21](-[#7:20]-[#6@:12](/[#6:10](-[#7:9]-[#6:8]-[#6:6](-[#7:5]-[#6@@:4](/[#6:2](-[#6:3])-[#6:1])-[#6:104](=[#8:105])-[#7:106]\[#6@@:107](-[#6:108]-[#6:109]-[#6:110]-[#6:111]-[#7:112])-[#6:113](=[#8:114])-[#7:115]/[#6@@:116](-[#6:117]-[#6:118]-[#6:119]-[#6:120]-[#7:121])-[#6:122]-1=[#8:123])=[#8:7])=[#8:11])-[#6:13]-[#6:14]-[#6:15]-[#7:16]-[#6:17](=[#7:18])-[#7:19])=[#8:22])=[#8:26])-[#6:28]-[#6:29]1:[#6:30]:[#7:31]:[#6:32]:[#7:33]:1)=[#8:36])-[#6:38]-[#6:39]-[#6:40]-[#6:41]-[#7:42])=[#8:45])=[#8:49])-[#6:51]-[#6:52](=[#8:53])-[#7:54]\[#6@:102](-[#6:100](-[#7:99]-2)=[#8:101])-[#6:103])=[#8:57])=[#8:61])=[#8:68])-[#6:70]-[#6:71]-[#6:72]-[#6:73]-[#7:74])=[#8:77])-[#6:79]-[#8:80])=[#8:83])-[#6:85]-[#6:86]-[#6:87]-[#6:88]-[#7:89])=[#8:92]
  evidence: Heterologous expression, In vitro assay, Knock-out studies; doi:10.64898/2025.12.02.691826

References: doi:10.64898/2025.12.02.691826, doi:10.1002/anie.202425134